Regulator: GNE
Type: protein
Organism: Homo sapiens
Identifier: Q9Y223
Protein name: Bifunctional UDP-N-acetylglucosamine 2-epimerase/N-acetylmannosamine kinase

Targets:
1. GNE up-regulates the quantity of N-acyl-D-mannosamine 6-phosphate(2-) (small molecule) by chemical modification. PMID 10745088
2. GNE down-regulates the quantity of UDP-N-acetyl-alpha-D-glucosamine (small molecule) by chemical modification. PMID 10745088